# Thiopropazate (INN)
KEGG drug D09216

Properties
- Formula: C23H28ClN3O2S
- Exact mass: 445.1591
- Mol weight: 446.01

Efficacy
- Antipsychotic

Interactions
- Drug interaction

Class
- Neuropsychiatric agent
- DG03200  Antipsychotic agent
- DG01905  Phenothiazine antipsychotics

Classification
- Anatomical Therapeutic Chemical (ATC) classification > N NERVOUS SYSTEM > N05 PSYCHOLEPTICS > N05A ANTIPSYCHOTICS > N05AB Phenothiazines with piperazine structure > N05AB05 Thiopropazate
- Drug groups > Neuropsychiatric agent > DG03200  Antipsychotic agent > DG01905  Phenothiazine antipsychotics

Comment
- Phenothiazine derivative
- ATC code: N05AB05

Cross-references
- CAS: 84-06-0
- PubChem: 96025896
- ChEBI: 59119
- LigandBox: D09216
- J-GLOBAL: J4.891G
